Delta14-sterol reductase (lamin-B receptor)
KEGG ortholog K19532
Symbol: LBR
EC: 1.3.1.70

[Reactions catalysed]
* 14-Demethyllanosterol + NADP+ <=> 4,4-Dimethyl-5alpha-cholesta-8,14,24-trien-3beta-ol + NADPH + H+ (R05639)

[Pathways]
* Steroid biosynthesis (map00100)
* Metabolic pathways (map01100)
* Biosynthesis of secondary metabolites (map01110)
* Cytoskeleton in muscle cells (map04820)

[Modules]
* Cholesterol biosynthesis, FPP => cholesterol (M00101)

[Diseases]
* Pelger-Huet anomaly (H00234)
* HEM skeletal dysplasia (H00447)
* Reynolds syndrome (H01133)
* Rhizomelic skeletal dysplasia with or without Pelger-Huet anomaly (H02732)

[Functional classification]
* KEGG Orthology (KO) > Brite Hierarchies > Protein families: genetic information processing > Chromosome and associated proteins
* Enzymes > 1. Oxidoreductases > 1.3  Acting on the CH-CH group of donors > 1.3.1  With NAD+ or NADP+ as acceptor > 1.3.1.70  Delta14-sterol reductase
* Chromosome and associated proteins > Eukaryotic type > Heterochromatin formation proteins > Other heterochromatin formation proteins

[Genes in model organisms]
* Homo sapiens (human): LBR
* Mus musculus (house mouse): Lbr
* Drosophila melanogaster (fruit fly): LBR
* Rattus norvegicus (rat): Lbr
* Danio rerio (zebrafish): lbr

[Cross-references]
* GO: 0005521 0070087 0050613

[References]
* Hirano Y et al. Lamin B receptor recognizes specific modifications of histone H4 in heterochromatin formation. J Biol Chem 287:42654-63 (2012) doi:10.1074/jbc.M112.397950
* Lu X et al. Requirement for lamin B receptor and its regulation by importin {beta} and phosphorylation in nuclear envelope assembly during mitotic exit. J Biol Chem 285:33281-93 (2010) doi:10.1074/jbc.M110.102368
* Tsai PL et al. The Lamin B receptor is essential for cholesterol synthesis and perturbed by disease-causing mutations. Elife 5:e16011 (2016) doi:10.7554/eLife.16011
